ModelSEED model template for fungi. Each reaction is followed by the functional roles that bring it into a model.

H2O + Geranyldiphosphate <=> PPi + Fenchyl alcohol (rxn01467; conditional)
H2O + Geranyldiphosphate <=> PPi + Sabinene hydrate (rxn01468; conditional)
(+)-Bornyl-diphosphate <=> Geranyldiphosphate (rxn01469; conditional)
Geranyldiphosphate <=> PPi + Myrcene (rxn01471; conditional)
Geranyldiphosphate <=> PPi + Limonene (rxn01473; conditional)
NADPH + O2 + H+ + Limonene <=> H2O + NADP + (-)-trans-Carveol (rxn01786; conditional)
NADP + (-)-trans-Carveol <=> NADPH + H+ + Carvol (rxn02234; conditional)
  requires: carveol dehydrogenase (EC 1.1.1.243)
NAD + (+)-trans-Carveol <=> NADH + H+ + Carvol (rxn04134; conditional)
  requires: (+)-trans-carveol dehydrogenase (EC 1.1.1.275)
NADP + L-Menthol <=> NADPH + H+ + l-Menthone (rxn01566; conditional)
  requires: (-)-menthol dehydrogenase (EC 1.1.1.207)
NADPH + O2 + H+ + l-Menthone <=> H2O + NADP + Mentholactone (rxn13988; conditional)
NADP + (+)-Neomenthol <=> NADPH + H+ + l-Menthone (rxn01850; conditional)
  requires: (+)-neomenthol dehydrogenase (EC 1.1.1.208)
NAD + 6-endo-Hydroxycineole <=> NADH + H+ + 6-Oxocineole (rxn02147; conditional)
  requires: 6-endo-hydroxycineole dehydrogenase (EC 1.1.1.241)
NADPH + O2 + H+ + 6-Oxocineole <=> H2O + NADP + 1,6,6-Trimethyl-2,7-dioxabicyclo[3.2.2]nonan-3-one (rxn02148; conditional)
1,6,6-Trimethyl-2,7-dioxabicyclo[3.2.2]nonan-3-one <=> 4,5-Dihydro-5,5-dimethyl-4-(3-oxobutyl)furan-2(3H)-one (rxn11611; gapfilling)
NADPH + O2 + H+ + Deoxyloganin <=> H2O + NADP + Loganin (rxn02537; conditional)
NADPH + O2 + H+ + Loganin <=> 2 H2O + NADP + Secologanin (rxn02536; conditional)
Geranyldiphosphate <=> PPi + alpha-Pinene (rxn04018; conditional)
Geranyldiphosphate <=> PPi + beta-Pinene (rxn04019; conditional)
NADPH + O2 + H+ + 7-Deoxyloganate <=> H2O + NADP + Loganate (rxn04065; conditional)
S-Adenosyl-L-methionine + Loganate <=> S-Adenosyl-homocysteine + Loganin (rxn02535; conditional)
Geranyldiphosphate <=> PPi + (+)-Limonene (rxn04136; conditional)
NADPH + O2 + H+ + (+)-Limonene <=> H2O + NADP + (+)-trans-Carveol (rxn04135; conditional)
(L)-alpha-Terpineol <=> 1,8-Cineol (rxn04284; conditional)
H2O + Geranyldiphosphate <=> PPi + (+)-Linalool (rxn07447; conditional)
H2O + Geranyldiphosphate <=> PPi + Linalool (rxn07448; conditional)
H2O + Geranyldiphosphate <=> PPi + Geraniol (rxn12058; conditional)
2 NADP + 8-Hydroxygeraniol <=> 2 NADPH + 2 H+ + 8-Oxogeranial (rxn14222; gapfilling)
Geranyldiphosphate <=> PPi + Camphene (rxn14337; conditional)
NADPH + O2 + H+ + Limonene <=> H2O + NADP + (-)-trans-Isopiperitenol (rxn01787; conditional)
NAD + (-)-trans-Isopiperitenol <=> NADH + H+ + Isopiperitenone (rxn02336; conditional)
  requires: isopiperitenol dehydrogenase (EC 1.1.1.223)
NADPH + H+ + Isopiperitenone <=> NADP + (+)-cis-Isopulegone (rxn14271; conditional)
(+)-cis-Isopulegone <=> Pulegone (rxn04280; gapfilling)
NADPH + O2 + H+ + Pulegone <=> 2 H2O + NADP + (+)-Menthofuran (rxn14129; conditional)
NADPH + O2 + H+ + Limonene <=> H2O + NADP + Perillyl alcohol (rxn01788; conditional)
NADPH + O2 + H+ + Loganate <=> 2 H2O + NADP + Secologanate (rxn04066; conditional)
S-Adenosyl-L-methionine + Secologanate <=> S-Adenosyl-homocysteine + Secologanin (rxn04067; conditional)
Loganate <=> H2O + 10-Deoxygeniposidic acid (rxn04127; gapfilling)

Name of this pathway: Monoterpenoid biosynthesis